Pathway figure: Harnessing the Therapeutic Potential of the Nrf2/Bach1 Signaling Pathway in Parkinson’s Disease
Paper: Harnessing the Therapeutic Potential of the Nrf2/Bach1 Signaling Pathway in Parkinson’s Disease. Manuj Ahuja, et al. Antioxidants (Basel). 2022 Sep;11(9):1780. PMC9495572, F1
Possible Homo sapiens genes, matched automatically to the figure's text: BACH1, MAF, KEAP1
Possible Mus musculus genes, matched automatically to the figure's text: Bach1, da, Maf, 106821731, Keap1

Caption: Cartoon showing the dysregulation of oxidative stress-mediated pathways in PD and the utility of the Nrf2/Bach1 signaling pathway as a therapeutic target. Mitochondrial dysfunction, proteasomal impairment, oxidative stress, and neuroinflammation are the key players underlying Parkinson’s pathophysiology. Both environmental factors and genetic mutations of DJ-1, Parkin, PINK1, α-synuclein, and LRRK2 increase oxidative stress, which results in neuronal cell death. Oxidative stress activates the Nrf2 pathway by covalently modifying the Keap1-Nrf2 interaction and releasing Nrf2 to translocate into the nucleus freely. Once in the nucleus, Nrf2 forms heterodimers with the small MAF protein, and this competitively displaces Bach1 from the ARE binding site. This results in the transcriptional activation of antioxidant, anti-inflammatory, and neuroprotective genes that work in unison against PD-associated neurodegenerative pathways. Electrophilic Nrf2 activators can also disrupt the Keap1-Nrf2 interaction and result in the activation of the Nrf2 pathway. Unfortunately, these Nrf2 activators also deplete the GSH levels and contribute to oxidative stress in the neurons, which are already in a compromised state. Bach1, a physiological repressor of Nrf2, occupies the same binding site as Nrf2. Bach1-inhibition by genetic and pharmacological means results in the activation of the Nrf2 pathway, subsequently imparting neuroprotection in PD pathogenesis. The Bach1 inhibitor (HPPE) is a well-established non-electrophile and does not deplete GSH and thus does not contribute to oxidative stress.
